Mutations of GM-CSFRA disrupt alveolar macrophage functions and surfactant homeostasis
Out of breath: GM-CSFRα mutations disrupt surfactant homeostasis. Luigi D. Notarangelo, et al. J Exp Med. 2008 Nov 24;205(12):2693-2697. PMC2585835, F1

Mutations of GM-CSFRα disrupt alveolar macrophage functions and surfactant homeostasis. (top) (A) GM-CSF binds to GM-CSF receptor α (GM-CSFRα) to form a low-affinity complex, which then interacts with the β complex (two β chains constitutively bound to JAK2) to form the high-affinity hexameric receptor complex (B). Lateral movement and aggregation of two such complexes form the active dodecamer signaling receptor (not depicted), allowing cross-phosphorylation of the JAK2 molecules and the β subunit. Activated JAK2 phosphorylates the transcription factors STAT5, which then dimerizes and migrates to the nucleus where it induces the expression of the PU.1 transcription factor gene (C). This results in the expression of various PU.1-dependent genes and subsequent activation of multiple phagocytic functions, such as adhesion, phagocytosis, killing, signaling through TLR4, and the release of IL-12 and -18, which in turn induce release of IFN-γ by T and NK cells. This pathway also induces surfactant catabolism (D), although the mechanistic details of this pathway remain to be defined. (bottom) GM-CSF signaling is abrogated in phagocytes from patients with primary PAP who fail to express functional GM-CSFRα molecules (E). In these conditions, surfactant is still taken up by the alveolar macrophages, but is not properly catabolized, leading to progressive surfactant accumulation within the phagocyte (producing the typical foamy appearing alveolar macrophages) and in the alveolar space.

Text mining of the figure suggests these Homo sapiens genes: TLR3, TLR4, TLR5, TLR10, STAT6, STAT5B, STAT2, TLR9, TLR1, IL18, SPI1, IL12B, TLR7, TLR2, STAT1, STAT3, STAT4, TLR8, IL12A, CSF2, IFNG, STAT5A, TLR6
